EC 4.2.3.138: (+)-epi-alpha-bisabolol synthase (BRENDA)
Reaction: (2E,6E)-farnesyl diphosphate + H2O = (+)-epi-alpha-bisabolol + diphosphate
Class: Lyases > Carbon-oxygen lyases > Acting on phosphates
Synonyms: (+)-epi-alpha-bisabolol synthase, LdTPS8, TPS8

Protein:
- J7LH11; Phyla dulcis [Attia 2012]

Substrates and products:
- (2E,6E)-farnesyl diphosphate + H2O -> (+)-epi-alpha-bisabolol + diphosphate; Phyla dulcis [Attia 2012]
- (2E,6E)-farnesyl diphosphate + H2O -> (+)-epi-alpha-bisabolol + diphosphate (product: single terpene product in vitro); Phyla dulcis [Attia 2012]

KM:
- 0.0048 mM for (2E,6E)-farnesyl diphosphate (pH 7.4, 30°C); Phyla dulcis [Attia 2012]
- 0.0048 mM for (2E,6E)-farnesyl diphosphate (pH 7.5, 30°C); Phyla dulcis [Attia 2012]

kcat:
- 0.04 s-1 for (2E,6E)-farnesyl diphosphate (pH 7.4, 30°C); Phyla dulcis [Attia 2012]
- 0.04 s-1 for (2E,6E)-farnesyl diphosphate (pH 7.5, 30°C); Phyla dulcis [Attia 2012]

Source tissue:
- leaf; Phyla dulcis [Attia 2012]

pH optimum:
- 7.4 (assay at); Phyla dulcis [Attia 2012]

Temperature optimum:
- 30 °C (assay at); Phyla dulcis [Attia 2012]

Cloning:
- expressed in yeast and Escherichia coli. The engineered yeast can synthesize a significant amount (0.3 mg per ml) of alpha-bisabolol in shake-flask cultivation; Phyla dulcis [Attia 2012]
- expression in Saccharomyces cerevisiae and Escherichia coli; Phyla dulcis [Attia 2012]

Purification:
- using Ni-NTA chromatography; Phyla dulcis [Attia 2012]

Names used:
- (+)-epi-alpha-bisabolol synthase; Phyla dulcis [Attia 2012]
- LdTPS8; Phyla dulcis [Attia 2012]
- TPS8; Phyla dulcis [Attia 2012]

References:
[Attia 2012] Attia, M.; Kim, S.U.; Ro, D.K. Molecular cloning and characterization of (+)-epi-alpha-bisabolol synthase, catalyzing the first step in the biosynthesis of the natural sweetener, hernandulcin, in Lippia dulcis (2012), Arch. Biochem. Biophys., 527, 37-44.